MNXR194295: nerylneryl diphosphate synthase

Reaction: diphosphate + nerylneryl diphosphate = (2Z,6Z)-farnesyl diphosphate + isopentenyl diphosphate
Mass and charge balanced.
Compounds:
- diphosphate (MNXM11; chebi:33019), HO7P2, charge -3, SMILES [H]OP(=O)([O-])OP(=O)([O-])[O-]
- nerylneryl diphosphate (MNXM745679; chebi:139032), C20H33O7P2, charge -3, SMILES CC(C)=CCC/C(C)=C\CC/C(C)=C\CC/C(C)=C\COP(=O)([O-])OP(=O)([O-])[O-]
- (2Z,6Z)-farnesyl diphosphate (MNXM732546; chebi:60374), C15H25O7P2, charge -3, SMILES CC(C)=CCC/C(C)=C\CC/C(C)=C\COP(=O)([O-])OP(=O)([O-])[O-]
- isopentenyl diphosphate (MNXM83; chebi:128769), C5H9O7P2, charge -3, SMILES C=C(C)CCOP(=O)([O-])OP(=O)([O-])[O-]
EC numbers: 2.5.1.142 (nerylneryl diphosphate synthase)

The same reaction in each source database:
- KEGG R12639: 2-cis,6-cis-Farnesyl diphosphate + Isopentenyl diphosphate <=> Diphosphate + Nerylneryl diphosphate
- MetaCyc RXN-21772: (2Z,6Z)-farnesyl diphosphate + 3-methylbut-3-en-1-yl diphosphate => diphosphate + nerylneryl diphosphate
- Rhea 64580: (2Z,6Z)-farnesyl diphosphate + isopentenyl diphosphate = nerylneryl diphosphate + diphosphate
